YNCI0003C (SGD:S000006605)
GO-CAM causal activity model. Organism: Saccharomyces cerevisiae S288C.

Annotated activities:
- YNCI0003C acts in translational elongation [PMID 9023104]
- YNCI0003C has triplet codon-amino acid adaptor activity [PMID 9023104]
Other statements:
- YNCI0003C (located in cytosol) [PMID 9023104]